Schematic description of TLR7-mediated enhancement of CD8+ T cell function
Toll-Like Receptor 7 Activation Enhances CD8+ T Cell Effector Functions by Promoting Cellular Glycolysis. Qian Li, et al. Front Immunol. 2019;10:2191. PMC6751247, F7

A schematic description of TLR7-mediated enhancement of CD8+ T cell function. TLR7 stimulation promotes the effector functions of CD8+ T cells if CD8+ T cells are primed by αCD3 and express TLR7. TLR7-mediated T cell activation is dependent on MyD88 and AKT-mTOR signaling, leading to the expression of immune-related changes and metabolic alterations in CD8+ T cells, including the upregulation of glucose uptake and glycolysis. Glycolysis was found to be regulated by the AKT-mTOR pathway and a downstream transcription factor IRF4. Glycolysis is critical for TLR7-mediated CD8+ T cell activation and enhanced effector functions of CD8+ T cells. Solid arrows represent signaling pathways identified in this study. Broken arrows indicate potential signaling pathways.

Candidate Homo sapiens genes, from OCR of the figure and alias matching: CD28, TLR7, AKT1, MYD88, MTOR, IRF4, IFNG
Candidate Mus musculus genes, from OCR of the figure and alias matching: Cd28, Tlr7, Akt1, Myd88, Mtor, Irf4, Ifng
